MNXR170341: 4-hydroxybenzoate adenylyltransferase FadD22

Reaction: holo-[4-hydroxyphenylalkanoate synthase] + 4-hydroxybenzoate + ATP = 4-hydroxyphenyl-[4-hydroxyphenylalkanoate synthase] + diphosphate + AMP
Not balanced or not checked.
Compounds:
- holo-[4-hydroxyphenylalkanoate synthase] (MNXM1090505; rheaG:12684)
- 4-hydroxybenzoate (MNXM164; chebi:17879), C7H5O3, charge -1, SMILES O=C([O-])C1=CC=C(O)C=C1
- ATP (MNXM3; chebi:30616), C10H12N5O13P3, charge -4, SMILES NC1=NC=NC2=C1N=CN2[C@@H]1O[C@H](COP(=O)([O-])OP(=O)([O-])OP(=O)([O-])[O-])[C@@H](O)[C@H]1O
- 4-hydroxyphenyl-[4-hydroxyphenylalkanoate synthase] (MNXM1090794; rheaG:13969)
- diphosphate (MNXM11; chebi:33019), HO7P2, charge -3, SMILES [H]OP(=O)([O-])OP(=O)([O-])[O-]
- AMP (MNXM728294; chebi:456215), C10H12N5O7P, charge -2, SMILES NC1=NC=NC2=C1N=CN2[C@@H]1O[C@H](COP(=O)([O-])[O-])[C@@H](O)[C@H]1O
EC numbers: 6.2.1.50 (4-hydroxybenzoate adenylyltransferase FadD22)

The same reaction in each source database:
- Rhea 54696: holo-[4-hydroxyphenylalkanoate synthase] + 4-hydroxybenzoate + ATP = 4-hydroxyphenyl-[4-hydroxyphenylalkanoate synthase] + AMP + diphosphate
